Pantothenate kinase 1 (gene PANK1, UniProt Q8TE04, HMDBP01026, locus 10q23.31); also called Pantothenic acid kinase 1, hPanK, hPanK1

Organism: Homo sapiens
Type: enzyme
EC: 2.7.1.33
Location: Cytoplasm
General function: Involved in pantothenate kinase activity
Specific function: Plays a role in the physiological regulation of the intracellular CoA concentration (By similarity).
Domains: Fumble (PF03630)

Reactions:
reaction R03018 (experimental data)
reaction R02971 (experimental data)
reaction R04391 (experimental data)

Associated metabolites:
Pantothenic acid; D-4'-Phosphopantothenate; Pantetheine; D-Pantothenoyl-L-cysteine; 4'-Phosphopantothenoylcysteine; Pantetheine 4'-phosphate; Adenosine triphosphate; ADP

Pathways:
coenzyme A biosynthesis; Fanconi-bickel syndrome (SMP00572); Fructose-1,6-diphosphatase deficiency (SMP00562); Glycogen Storage Disease Type 1A (GSD1A) or Von Gierke Disease (SMP00374); Glycogenosis, Type IA. Von gierke disease (SMP00581); Glycogenosis, Type IB (SMP00573); Glycogenosis, Type IC (SMP00574); Glycogenosis, Type VII. Tarui disease (SMP00531); Glycolysis / Gluconeogenesis (map00010); Glycolysis / Gluconeogenesis (map00010); Pantothenate and CoA Biosynthesis (SMP00027); Pantothenate and CoA biosynthesis (map00770); Phosphoenolpyruvate carboxykinase deficiency 1 (PEPCK1) (SMP00560); Triosephosphate isomerase (SMP00563)

Gene Ontology:
Biological process: coenzyme A biosynthetic process; pantothenate metabolic process; coenzyme biosynthetic process
Cellular component: cell periphery; cytosol
Function: adenyl nucleotide binding; catalytic activity; binding; transferase activity; transferase activity, transferring phosphorus-containing groups; kinase activity; pantothenate kinase activity; nucleoside binding; atp binding; adenyl ribonucleotide binding; purine nucleoside binding
Molecular function: pantothenate kinase activity; ATP binding
Process: coenzyme a biosynthetic process; coenzyme biosynthetic process; coenzyme metabolic process; cofactor metabolic process; cellular metabolic process; metabolic process

References:
PMID 15489334, PMID 15164054, PMID 11479594, PMID 11809413, PMID 14523052